Candidate Homo sapiens genes, from OCR of the figure and alias matching: BDNF, G6PD, PGD, GPI, PFKFB3, F2, PARP1, GSS, GAPDH, CTH, GLO1, ACLY, PC, GLS, PINK1, OGDH, NNT
Candidate Mus musculus genes, from OCR of the figure and alias matching: Bdnf, Pgd, Pfkfb3, F2, Parp1, Gss, Gapdh, Cth, Glo1, Acc, Acly, pc, Gls, gs, Gs, Cpt2, Pink1, Ogdh, oh, Nnt

Caption: 2.1. BDNF released by glial cells (and activation of the tropomyosin receptor kinase B [TrkB]) has protective effects in dopaminergic cells that can potentially be associated with the regulation of neuronal bioenergetics. 2.2 In astrocytes, energy can be stored as glycogen or it can be metabolized via glycolysis to meet energy demands. Glucose metabolism is also directed to lactate production that can be shuttled to neurons. In neurons PFKFB3 is constantly degraded and thus, they depend primarily in oxidative phosphorylation to meet their energy demands. GPI has been demonstrated to exert a protective effect against α-synuclein toxicity via glycolysis. 2.3. Downstream the glycolytic pathway a number of enzymes have been shown to be altered / regulated in PD and by PD-related risk factors. Aldolase (ALDO), GAPDH and enolase (ENO) are found aggregated and oxidized in PD. Amyloid-like α-synuclein fibrils are expected to interact with and likely inhibit metastable glycolytic enzymes such as ALDO. Other groups have reported on the role of Parkin inhibiting PKM activity by ubiquitination. 2.4. Spontaneous generation of methylglyoxal is thought to account for 0.1–0.4% of glycolytic flux. Accumulation of AGEs and dopamine-related methylglyoxal derivatives is linked to PD. DJ-1 is a cofactor-independent GLO III system that detoxifies methylglyoxal while also generating D-lactate that can contribute to the maintenance of mitochondrial function. DJ-1 is a redox-sensitive protein whose protective effects against PD-related insults can be impaired by oxidative stress. 2.5 In neurons, glucose is primarily metabolized via the PPP to generate NADPH that provides reducing equivalents for antioxidant defense. Astrocytes have higher levels of NADPH and G6PD, and in glial cells, NADPH also has a pro-oxidant role by providing reducing equivalents for the generation of ROS by NOX and NOS. In addition, the ribose-5-P from the PPP is used for the generation ADP-ribose that is used during DNA-damage repair as a substrate for PARP-1 mediated ADP-ribosylation. NADPH is also regenerated by IDH1 in cytosol (2.6) and in the mitochondria by Nnt (2.7), and both systems have been reported to protect against PD-related insults MPP+ and paraquat. 2.8. Alterations in the TCA cycle have also been found associated with PD. In the mitochondria, pyruvate decarboxylation by PDH is a necessary step for the generation of acetyl-CoA and Mn (manganese), a PD-risk factor has been reported to inhibit its activity. Aconitase (ACO) inactivation by oxidative stress is a biomarker of oxidative damage induced by PD-related insults or PINK1 mutants, while a decrease in OGDH is found in PD. 2.9. A decrease in Complex I activity is found in PD. In addition Complex I has been reported to be targeted by environmental toxicants acting as Complex I inhibitors or inducing oxidative stress. PD-related genes DJ-1 and PINK1 regulate Complex I activity via direct interaction or phosphorylation of its subunits. 2.10. The mitochondrial shuttles enable electrons and precursors transport across the inner membrane. Glutamate is metabolized to glutamine by GS an enzyme exclusively present in the astrocytes. Glutamine is shuttled from astrocytes to neurons where it is metabolized back to glutamate by GLS. A number of metabolites act as substrates for the activity of signaling proteins (highlighted in green circles). Prolyl hydroxylase (PDH)-dependent hydroxylation of HIF-1α requires 2-oxoglutarate. 2.11. One-carbon metabolism of serine to glycine and cysteine (via the transsulfuration pathway) contribute to the formation of GSH. 2.12. Neurons very poorly metabolize FFA to obtain energy due the high O2 demand and resultant generation of superoxide anion (O2•−) from β-oxidation. However, 20% of total adult brain energy comes from FFA oxidation, mostly in astrocytes, but its functional relevance is unclear. Enzymes highlighted in blue circles are those within central carbon metabolism found to be modulated by oxidative stress and PD-related risk factors. PD-related genes are highlighted in red circles. Abbreviations and enzyme commission (EC) numbers for enzymes involved in central carbon metabolism: ACC, Acetyl-CoA carboxylase [EC: 6.4.1.2]; ACLY, ATP-citrate synthase [EC:2.3.3.8]; ACO, Aconitase [EC:4.2.1.3]; ALDO (A/B), Fructose-bisphosphate aldolase [EC:4.1.2.13]; cAspAT, Aspartate aminotransferase, cytoplasmic [EC:2.6.1.1 2.6.1.3]; mAspAT, Aspartate aminotransferase, mitochondrial [EC:2.6.1.1 2.6.1.7]; AR, aldose reductase [1.1.1.21]; CBS, Cystathionine beta-synthase [EC: 4.2.1.22]; CPT1, carnitine O-palmitoyltransferase 1 (CPT1 or 2 (CPT2) [EC: 2.3.1.21]; CS, Citrate synthase [EC:2.3.3.1]; CTH, Cystathionine gamma-lyase [EC: 4.4.1.1]; ENO, Enolase [EC:4.2.1.11]; FBP, fructose-1,6-bisphosphatase I [EC:3.1.3.11]; FUM, Fumarate hydratase [EC:4.2.1.2]; G3PP; Glucose-3-phosphate permease [EC: ]; G6PD, Glucose-6-phosphate 1-dehydrogenase [EC:1.1.1.49]; GAPDH, Glyceraldehyde 3-phosphate dehydrogenase [EC:1.2.1.12]; GCL, Glutamate cysteine ligase [EC: 6.3.2.2]; GDH, Glutamate dehydrogenase, [EC: 1.4.1.3]; GLO1, Glyoxalase 1 or Lactoylglutathione lyase [EC:4.4.1.5]; GLO2, Glyoxalase 2 or Hydroxyacylglutathione hydrolase [EC 3.1.2.6]; GLS, Glutaminase [EC: 3.5.1.2]; GPI, Glucose-6-phosphate isomerase [EC:5.3.1.9]; GS, Glutamine synthetase [EC:6.3.1.2]; GSS, glutathione synthetase [EC: 6.3.2.3]; HK, hexokinase [EC:2.7.1.1]; IDH1, Isocitrate dehydrogenase 1 (NADP+), soluble [EC:1.1.1.42]; IDH3, isocitrate dehydrogenase 3 (NAD+); LDH, L-lactate dehydrogenase [EC:1.1.1.27]; MDH, Malate dehydrogenase [EC:1.1.1.37]; OGDH, 2-Oxoglutarate dehydrogenase, [EC:1.2.4.2]; SCS, Succinyl-CoA synthetase [EC:6.2.1.4 6.2.1.5]; PC, Pyruvate carboxylase [EC:6.4.1.1]; PGD, 6-phosphogluconate dehydrogenase [EC:1.1.1.44]; PDH, Pyruvate dehydrogenase [EC:1.2.4.1]; PGK, phosphoglycerate kinase [EC:2.7.2.3]; PGM, Phosphoglucomutase [EC:5.4.2.2]; PFK, 6-phosphofructokinase 1 [EC:2.7.1.11]; PFKFB3, 6-phosphofucto-2-kinase/fructose-2,6-biphosphatase 3 [EC:3.1.3.46]; PKM, Pyruvate Kinase [EC:2.7.1.40]; RPI, Ribose 5-phosphate isomerase A [EC:5.3.1.6]; SDH, Succinate dehydrogenase [EC:1.3.5.1]; SHMT, Serine hydroxymethyltransferase [EC 2.1.2.1]; TPI, triose-phosphate isomerase [EC:5.3.1.1].
Paper: Metabolic Disorder Dysfunction in Parkinson’s Disease: Bioenergetics, Redox Homeostasis and Central Carbon Metabolism. Annadurai Anandhan, et al. Brain Res Bull. ;133:12-30. PMC5555796, F2
Pathway figure: Metabolic Disorder Dysfunction in Parkinson’s Disease: Bioenergetics, Redox Homeostasis and Central Carbon Metabolism
